Pathway figure: STING-mediated apoptosis regulation
Paper: Crosstalk Between Cell Death and the cGAS-STING Pathway in Sepsis-Associated Acute Lung Injury. Xuelin Li, et al. J Inflamm Res. 2025;18(NA). PMC12484108, F2
Text mining of the figure suggests these Homo sapiens genes: BAX, TBK1, IRF3, CGAS

Caption: Mechanism of STING-mediated apoptosis regulation. During apoptotic signaling, pro-apoptotic proteins such as BAK/BAX induce mitochondrial membrane permeabilization, leading to the release of cytochrome c and mitochondrial DNA (mtDNA). The released mtDNA activates the cGAS-STING-TBK1 pathway, driving IFN-mediated immune responses. Concurrently, cytosolic cytochrome c facilitates the assembly of the Apaf1-caspase-9 apoptosome, which subsequently activates effector caspases (eg, caspase-3 and caspase-7) to execute apoptosis. Caspase-3 negatively regulates the cGAS-STING pathway by cleaving IRF3 and STING. On the other hand, STING activation triggers ER stress, ultimately leading to apoptosis through BAK/BAX activation and cytochrome c release. This intricate interplay highlights the dual roles of STING in modulating apoptosis and immune responses
